RHEA:67152: S-nitroso-L-cysteinyl-[NO transferase protein] + L-cysteinyl-[protein] = L-cysteinyl-[NO transferase protein] + S-nitroso-L-cysteinyl-[protein]

Left side:
- S-nitroso-L-cysteinyl-[NO transferase protein]: GENERIC:17199; reactive part S-nitroso-L-cysteine residue (CHEBI:149494)
- L-cysteinyl-[protein]: GENERIC:10131; reactive part L-cysteine residue (CHEBI:29950)
Right side:
- L-cysteinyl-[NO transferase protein]: GENERIC:17198; reactive part L-cysteine residue (CHEBI:29950)
- S-nitroso-L-cysteinyl-[protein]: GENERIC:17091; reactive part S-nitroso-L-cysteine residue (CHEBI:149494)
Reaction SMILES (left to right): *N[C@@H](CSN=O)C(*)=O.*N[C@@H](CS)C(*)=O>>*N[C@@H](CS)C(*)=O.*N[C@@H](CSN=O)C(*)=O
Status: approved, chemically balanced.
Gene Ontology function: GO:0035605 peptidyl-cysteine S-nitrosylase activity
General form of 1 reaction(s):
- S-nitroso-L-cysteinyl-[GAPDH] + L-cysteinyl-[protein] = L-cysteinyl-[GAPDH] + S-nitroso-L-cysteinyl-[protein] (RHEA:66684)

Literature: PMID:25417112, PMID:20972425
